Reaction: Cis-tetradec-7-enoyl-[acyl-carrier protein] (n-C14:1) + sn-glycerol 3-phosphate = acyl carrier protein + 1-(7Z-tetradecenoyl)-sn-glycero-3-phosphate(2-)
Not balanced or not checked.
Compounds:
- Cis-tetradec-7-enoyl-[acyl-carrier protein] (n-C14:1) (MNXM162426; biggM:tdeACP), C14H25OS*, charge 0, SMILES [*]SC(=O)CCCCCCC/C=C/CCCC
- sn-glycerol 3-phosphate (MNXM66; chebi:57597), C3H7O6P, charge -2, SMILES O=P([O-])([O-])OC[C@H](O)CO
- acyl carrier protein (named as in the source reaction)
- 1-(7Z-tetradecenoyl)-sn-glycero-3-phosphate(2-) (MNXM91053; chebi:234301), C17H31O7P, charge -2, SMILES CCCCCC/C=C\CCCCCC(=O)OC[C@@H](O)COP(=O)([O-])[O-]

The same reaction in each source database:
- BiGG: 1-tetradec-7-enoyl-sn-glycerol 3-phosphate + Acyl carrier protein = Glycerol 3-phosphate + Cis-tetradec-7-enoyl-[acyl-carrier protein] (n-C14:1)

Names: Glycerol-3-phosphate acyltransferase (C14:1); glycerol-3-phosphate 1-O-acyltransferase
EC numbers: 2.3.1.15 (glycerol-3-phosphate 1-O-acyltransferase)
Source identifiers: BiGG G3PAT141
MetaNetX MNXR99856
